Progestins
organism not stated, Comparative Toxicogenomics Database, MeSH D011372

Progestins results in increased expression of:
- F3, SERPINE1 (PMID 16011840)

Interactions in context:
- Progestins binds to and results in increased activity of PGR protein (PMID 23183084)
